Type: synthetic organic

Targets:
1. 5-HT1A receptor [HTR1A] (agonist, partial agonist; pKi 8.4; human; PMID 9732398)
2. 5-HT2A receptor [HTR2A] (agonist, full agonist; pKi 9.0; human; PMID 9732398)
3. 5-HT2B receptor [HTR2B] (agonist, full agonist; pKi 8.4; human; PMID 9732398)
4. 5-HT2C receptor [HTR2C] (agonist, full agonist; pKi 7.7; human; PMID 9732398)
5. 5-HT6 receptor [Htr6] (agonist, full agonist; pKi 7.6; rat; PMID 9732398)

Ligand: S 16924